RHEA:32979: phosphatidylserine sn-1 acylhydrolase

Enzyme classification: EC 3.1.1.111, phosphatidylserine sn-1 acylhydrolase
Equation: a 1-acyl-sn-glycero-3-phospho-L-serine + H2O = sn-glycero-3-phospho-L-serine + a fatty acid + H(+)
Left side:
- a 1-acyl-sn-glycero-3-phospho-L-serine [1-acyl-sn-glycero-3-phosphoserine(1−)]: CHEBI:64379; formula C7H12NO9PR, charge -1; SMILES *C(=O)OC[C@@H](O)COP(=O)([O-])OC[C@H]([NH3+])C(=O)[O-]
- H2O [water]: CHEBI:15377; formula H2O, charge 0; SMILES O
Right side:
- sn-glycero-3-phospho-L-serine [sn-glycero-3-phosphoserine(1−)]: CHEBI:64765; formula C6H13NO8P, charge -1; SMILES [NH3+][C@@H](COP(=O)([O-])OC[C@H](O)CO)C(=O)[O-]
- a fatty acid [fatty acid anion]: CHEBI:28868; formula CO2R, charge -1; SMILES *C(=O)[O-]
- H(+) [hydron]: CHEBI:15378; formula H, charge 1; SMILES [H+]
Reaction SMILES (left to right): *C(=O)OC[C@@H](O)COP(=O)([O-])OC[C@H]([NH3+])C(=O)[O-].[H]O[H]>>[NH3+][C@@H](COP(=O)([O-])OC[C@H](O)CO)C(=O)[O-].*C(=O)[O-].[H+]
Status: approved, chemically balanced.
Gene Ontology function: GO:0120560 phosphatidylserine lysophospholipase A1 activity
Cross-references: MetaCyc RXN-20544
General form of 3 reaction(s):
- 1-(9Z-octadecenoyl)-sn-glycero-3-phospho-L-serine + H2O = sn-glycero-3-phospho-L-serine + (9Z)-octadecenoate + H(+) (RHEA:40499)
- 1-hexadecanoyl-sn-glycero-3-phospho-L-serine + H2O = sn-glycero-3-phospho-L-serine + hexadecanoate + H(+) (RHEA:44552)
- 1-octadecanoyl-sn-glycero-3-phosphoserine + H2O = sn-glycero-3-phospho-L-serine + octadecanoate + H(+) (RHEA:51184)

Enzymes curated in Swiss-Prot (14 proteins, 10 organisms):
- Homo sapiens (Human): PLA1A, Phospholipase A1 member A (Q53H76; physiological direction left-to-right; experimental; PMID:10196188); ABHD12, Lysophosphatidylserine lipase ABHD12 (Q8N2K0; physiological direction left-to-right; experimental; PMID:25290914, PMID:30237167, PMID:33571455)
- Mus musculus (Mouse): Pla1a, Phospholipase A1 member A (Q8VI78; physiological direction left-to-right; by similarity); Abhd12, Lysophosphatidylserine lipase ABHD12 (Q99LR1; physiological direction left-to-right; experimental; PMID:23297193, PMID:33571455)
- Rattus norvegicus (Rat): Pla1a, Phospholipase A1 member A (P97535; physiological direction left-to-right; experimental; PMID:8999922); Abhd12, Lysophosphatidylserine lipase ABHD12 (Q6AYT7; physiological direction left-to-right; by similarity)
- Saccharomyces cerevisiae (strain ATCC 204508 / S288c) (Baker's yeast): PLB1, Lysophospholipase 1 (P39105; physiological direction left-to-right; experimental; PMID:10497163)
- Bos taurus (Bovine): ABHD12, Lysophosphatidylserine lipase ABHD12 (Q08DW9; physiological direction left-to-right; by similarity); PLA1A, Phospholipase A1 member A (Q5E9H0; physiological direction left-to-right; by similarity)
- Danio rerio (Zebrafish) (Brachydanio rerio): abhd12, Lysophosphatidylserine lipase ABHD12 (Q08C93; physiological direction left-to-right; by similarity)
- Gallus gallus (Chicken): ABHD12, Lysophosphatidylserine lipase ABHD12 (Q5ZIN0; physiological direction left-to-right; by similarity)
- Macaca fascicularis (Crab-eating macaque) (Cynomolgus monkey): ABHD12, Lysophosphatidylserine lipase ABHD12 (Q4R766; physiological direction left-to-right; by similarity)
- Pongo abelii (Sumatran orangutan) (Pongo pygmaeus abelii): PLA1A, Phospholipase A1 member A (Q5RBQ5; physiological direction left-to-right; by similarity)
- Xenopus tropicalis (Western clawed frog) (Silurana tropicalis): abhd12, Lysophosphatidylserine lipase ABHD12 (B4F753; physiological direction left-to-right; by similarity)

Literature: PMID:10231538, PMID:10497163, PMID:1531641, PMID:8999922, PMID:23297193, PMID:33571455
